A human signalling or metabolic network element (an asterisk marks a variant)

## Definition
TRIM2+UBE2D1 -> NEFL

## Steps
Step 1: TRIM2+UBE2D1 activates NEFL.

## Genes
- TRIM2; tripartite motif containing 2 (GeneID 23321)
- UBE2D1; ubiquitin conjugating enzyme E2 D1 (GeneID 7321)
- NEFL; neurofilament light chain (GeneID 4747)

This network is Neurofilament regulation, ubiqutination by TRIM2.
KEGG network element N01854, Homo sapiens
Type: Reference

## Network maps
- Cytoskeleton in neurons (nt06541)

## References
- van Asperen JV et al. Neurofilaments: Novel findings and future challenges. Curr Opin Cell Biol 87:102326 (2024) doi:10.1016/j.ceb.2024.102326
- Balastik M et al. Deficiency in ubiquitin ligase TRIM2 causes accumulation of neurofilament light chain and neurodegeneration. Proc Natl Acad Sci U S A 105:12016-21 (2008) doi:10.1073/pnas.0802261105
- Ylikallio E et al. Deficiency of the E3 ubiquitin ligase TRIM2 in early-onset axonal neuropathy. Hum Mol Genet 22:2975-83 (2013) doi:10.1093/hmg/ddt149
